Pathway o of DXP-ER-positive breast cancer network (blue circle stands for compound target; red diamond stands for pathway; green hexagon stands for herb)
Exploring the Pharmacological Mechanism of Danzhi Xiaoyao Powder on ER-Positive Breast Cancer by a Network Pharmacology Approach. Kailin Yang, et al. Evid Based Complement Alternat Med. 2018;2018:5059743. PMC5859839, Figure 7

Possible Homo sapiens genes, matched automatically to the figure's text: TNF, PPARG, HMGCR, BTK, CDC42, XIAP, KIT, PRKACA, NOS3, KDR, TEK, CALM2, SELE, MAPK12, IGF1R, NOS2, BRAF, AKR1C3, PLAU, SRC, ABL1, HK1, RAF1, RAC2, IL2, MAPK14, RADX, JAK3, PLA2G10, RXRA, INSR, AK2, ESR2, GRB2, AKT2, MAPKAPK2, MMP2, MAP2K1, STS, PTK2, FGFR2, ZAP70, EIF4E, SYK, RHOA, MTOR, LCK, HSP90AB1, MMP9, PTPN11
